taoren-honghua
Homo sapiens, Comparative Toxicogenomics Database, MeSH C571873

Taoren-honghua results in increased expression of mRNA:
- TP53 (PMID 38056934)

Taoren-honghua results in increased expression of protein:
- TP53 (PMID 38056934)

Effects on cell and tissue processes:
- taoren-honghua results in increased positive regulation of apoptotic process, in Skin, Fibroblasts (PMID 38056934)
- TP53 protein promotes the reaction [taoren-honghua results in increased positive regulation of apoptotic process], in Skin, Fibroblasts (PMID 38056934)
